Betaine aldehyde hydrate (cpd04548) in ModelSEED biochemistry

formula C5H14NO2, charge 1, mass 102.0; SMILES C[N+](C)(C)CC(O)O; InChIKey HEHORKLRCFPRON-UHFFFAOYSA-N

Synonyms: 2,2-dihydroxy-N,N,N-trimethylethanaminium; glycine betaine aldehyde hydrate

KEGG C07345; MetaCyc BETAINE-ALDEHYDE-HYDRATE; ChEBI 15870

Formed in:
- O2 + 2 H+ + Choline + 2 Reducedferredoxin <=> H2O + Betaine aldehyde hydrate + 2 Oxidizedferredoxin (rxn06954, EC 1.14.15.7)
- O2 + 2 H+ + Choline + 2 Reduced-ferredoxins <=> H2O + Betaine aldehyde hydrate + 2 Oxidized-ferredoxins (rxn26519, EC 1.14.15.7)
- 3 H+ + BET + 2 e- <=> Betaine aldehyde hydrate (rxn46779)
- O2 + 2 H+ + Choline + 2 reduced [2Fe-2S]-[ferredoxin] <=> H2O + Betaine aldehyde hydrate + 2 oxidized [2Fe-2S]-[ferredoxin] (rxn49163)
- 3 H+ [inside] + BET [inside] + 2 e- [outside] <=> Betaine aldehyde hydrate [inside] (rxn59232)
Consumed in:
- Betaine aldehyde hydrate => H2O + Betaine aldehyde (rxn24144)
- Betaine aldehyde hydrate + ETR-Quinones <=> H+ + BET + ETR-Quinols (rxn44824)
- Betaine aldehyde hydrate [inside] + ETR-Quinones [outside] <=> H+ [inside] + BET [inside] + ETR-Quinols [outside] (rxn58537)